MNXR134386: reaction in the MetaNetX namespace

Reaction: cycloartenol = propene + zymosterol
Mass and charge balanced.
Compounds:
- cycloartenol (MNXM1364405; chebi:17030), C30H50O, charge 0, SMILES CC(C)=CCC[C@@H](C)[C@H]1CC[C@@]2(C)[C@@H]3CC[C@H]4C(C)(C)[C@@H](O)CC[C@@]45C[C@@]35CC[C@]12C
- propene (MNXM2421; chebi:16052), C3H6, charge 0, SMILES C=CC
- zymosterol (MNXM738369; chebi:18252), C27H44O, charge 0, SMILES CC(C)=CCC[C@@H](C)[C@H]1CC[C@H]2C3=C(CC[C@]12C)[C@@]1(C)CC[C@H](O)C[C@@H]1CC3

The same reaction in each source database:
- ModelSEED rxn02672: Cycloartenol = Zymosterol + Propene
